Molecular mechanism of pyroptosis
Emerging mechanisms of pyroptosis and its therapeutic strategy in cancer. Liqing Lu, et al. Cell Death Discov. 2022;8:338. PMC9329358, F1

The canonical inflammasome is assembled from intracellular sensor proteins in response to PAMPs and DAMPs. Active caspase-1 cleaves pro-IL-1β and pro-IL-18 and results in the maturation of IL-1β and IL-18 that are subsequently released from the N-GSDMD pore. Active caspase-1 also cleaves GSDMD, releasing N-GSDMD to form nonselective pores on the plasma membrane, which allows the release of mature IL-1β and IL-18. In the noncanonical pathway, LPS directly binds to pro-caspase-4/5/11, resulting in activation of caspase-4/5/11, which cleaves GSDMD to trigger pyroptosis. In apoptotic caspase-induced pyroptosis, TNF activates caspase-8, which cleaves GSDMC and then induces pyroptosis in cancer cells. In addition, chemotherapeutic drugs trigger pyroptosis through the caspase-3/GSDME, caspase 1/GSDMD or caspase-8/GSDMC cascades. In the granzyme-A/B-dependent pyroptosis pathway, GzmA and GzmB from NK cells and CD8 + T cells enter cancer cells via perforin and recognise GSDMB and GSDME, respectively, to induce pyroptosis.

Text mining of the figure suggests these Homo sapiens genes: GSDMD, HMGB1, GSDMC, TNF, GSDME, GZMA, GZMB, GSDMB
